Dynll1: innate immunity interactions
Curated in InnateDB. Organism: Mus musculus.

Dynll1 interacts with Nos1 (physical association). coimmunoprecipitation, blood vessel, PMID 18635601